Organism: Homo sapiens

Components:
1. zinc(2+) (CHEBI:29105), 1 copy
2. MEN1 (Menin, UniProt O00255), 1 copy
3. HCFC1 (Host cell factor 1, UniProt P51610)
4. WDR5 (WD repeat-containing protein 5, UniProt P61964), 1 copy
5. RBBP5 (Retinoblastoma-binding protein 5, UniProt Q15291), 1 copy
6. DPY30 (Protein dpy-30 homolog, UniProt Q9C005), 2 copies
7. ASH2L (Set1/Ash2 histone methyltransferase complex subunit ASH2, UniProt Q9UBL3), 1 copy
8. KMT2B (Histone-lysine N-methyltransferase 2B, UniProt Q9UMN6), 1 copy
9. HCFC2 (Host cell factor 2, UniProt Q9Y5Z7)

Disease: Dystonia 28, childhood-onset [EFO:0009301]: any dystonic disorder in which the cause of the disease is a mutation in the KMT2B gene.
EC: 2.1.1.354
Rhea reactions: RHEA:60260
PDB structures: 3uvm, 4erz, 7bre, 4RIQ
Evidence: biological system reconstruction evidence based on inference from background scientific knowledge used in manual assertion (ECO:0005547)
References: PMID 31804488, PMID 23508102, PMID 25998713, PMID 22266653, PMID 26886794

Complex: Histone-lysine N-methyltransferase complex, KMT2B variant
Complex Portal accession: CPX-7062
Also called: MLL2 methyltransferase complex; MLL complex

Histone lysine methyltransferase complex which methylates lysine-4 on the histone H3 tail at important regulatory regions in the genome and thus modulates chromatin structures and DNA accessibility. Distinct H3K4 methylation states are recognized by chromatin reader modules leading to specific transcription outcomes.

Properties: The KMT2B SET domain adopts a conformation that is inefficient in catalysis, but interaction with the RBBP5-ASH2L module results in a conformational change which enhances enzymatic activity. DPY30 functions through ASH2L intrinsically disordered regions to stabilize ASH2L-nucleosome core particle (NCP) interactions and restrict the rotational dynamics of the complex on the NCP. HCFC1/2 subunits may be mutually exclusive in individual complexes. May also include OGT (O15294).

Gene Ontology: histone methyltransferase activity (H3-K4 specific) (GO:0042800); nucleosome binding (GO:0031491); MLL1/2 complex (GO:0044665)